Alcohol dehydrogenase 5 (ADH5, YBR145W, UniProt P38113); also called Alcohol dehydrogenase V

Organism: Saccharomyces cerevisiae S288C
EC: 1.1.1.1
General function: Involved in zinc ion binding
Specific function: An alcohol + NAD(+) = an aldehyde or ketone + NADH

Reactions:
Ethanol + NAD <=> NADH + Acetaldehyde + hydron
2-Methylbutanal + NADH + hydron => NAD + 2-methylbutan-1-ol
NADH + Phenylacetaldehyde + hydron => NAD + 2-phenylethanol
NADH + 3-methylbutanal + hydron => NAD + isoamylol
NADH + isobutyraldehyde + hydron => NAD + isobutanol

Pathways:
Fatty acid metabolism (PW002460); Tyrosine metabolism (PW002441); Fatty acid metabolism (ec00071); Glycine, serine and threonine metabolism (ec00260); Glycolysis / Gluconeogenesis (ec00010); Tyrosine metabolism (ec00350)

Metabolites:
Acetaldehyde; NAD; Phenylacetaldehyde; NADH; Indoleacetaldehyde; NAD(+); isobutyraldehyde; 2-Methylbutanal; 3-methylbutanal; 2-methylbutan-1-ol; isoamylol; isobutanol; tryptophol; hydron; Ethanol

Gene Ontology:
Function: oxidoreductase activity; zinc ion binding; catalytic activity; binding; ion binding; cation binding; metal ion binding; transition metal ion binding
Process: oxidation reduction; metabolic process

References:
PMID 7813418, PMID 14562106, PMID 17563356, PMID 18407956